Creatinine degradation in Arthrobacter sp

Class: Amine and polyamine degradation

Sub-pathway: sarcosine from creatinine
Step 3 of 3: N-carbamoylsarcosine amidase, UniProt P32400, EC 3.5.1.59
  N-carbamoylsarcosine + H2O + 2 H(+) = sarcosine + NH4(+) + CO2 [RHEA:20057]
  Cofactors: sulfate
